(2-(2',6'-dimethoxy)phenoxyethylamino)methylbenzo-1,4-dioxane
Homo sapiens, Comparative Toxicogenomics Database, MeSH C010654

(2-(2',6'-dimethoxy)phenoxyethylamino)methylbenzo-1,4-dioxane binds to protein:
- ADRA1A (PMID 8183249)
- HTR1A (PMID 2891550)

Interactions in context:
- (2-(2',6'-dimethoxy)phenoxyethylamino)methylbenzo-1,4-dioxane binds to and affects the activity of HTR1A protein (PMID 15482641)
- Chlorprothixene inhibits the reaction [(2-(2',6'-dimethoxy)phenoxyethylamino)methylbenzo-1,4-dioxane binds to HTR1A protein] (PMID 2891550)
